MNXR150435: typhasterol,NADPH---hemoprotein reductase:oxygen oxidoreductase (lactonizing, 7-oxatyphasterol-forming)

Reaction: 7-Oxatyphasterol + [Oxidized NADPH---hemoprotein reductase] + 2 H2O = [Reduced NADPH---hemoprotein reductase] + O2 + Typhasterol
Not balanced or not checked.
Compounds:
- 7-Oxatyphasterol (MNXM1369335; keggC:C17735), C28H48O5, charge 0, SMILES CC(C)[C@H](C)[C@@H](O)[C@H](O)[C@@H](C)C1CCC2C3COC(=O)C4C[C@H](O)CC[C@]4(C)C3CC[C@@]21C
- [Oxidized NADPH---hemoprotein reductase] (MNXM729103; keggC:C03161)
- H2O (WATER; mnx:WATER), H2O, charge 0, SMILES [H]O[H]
- [Reduced NADPH---hemoprotein reductase] (MNXM728239; keggC:C03024)
- O2 (MNXM735438; chebi:15379), O2, charge 0, SMILES O=O
- Typhasterol (MNXM741027; keggC:C15793), C28H48O4, charge 0, SMILES CC(C)[C@H](C)[C@@H](O)[C@H](O)[C@@H](C)[C@H]1CCC2[C@@H]3CC(=O)[C@H]4C[C@H](O)CC[C@]4(C)[C@H]3CC[C@@]21C
EC numbers: 1.14.14.180 (brassinolide synthase)

The same reaction in each source database:
- KEGG R08841 (typhasterol,NADPH---hemoprotein reductase:oxygen oxidoreductase (lactonizing, 7-oxatyphasterol-forming)): Typhasterol + [Reduced NADPH---hemoprotein reductase] + Oxygen <=> 7-Oxatyphasterol + [Oxidized NADPH---hemoprotein reductase] + 2 H2O
